Automatic matches of the figure's words to Homo sapiens gene names (unchecked): ALDH9A1, ADH1B, ADH1C, ALDH7A1, ALDH3B1, ADH4, ADH6, ALDH2, ADH1A, ALDH1A3, ALDH3A2, ALDH1A1, ADH5, ALDH3A1, ADHFE1, ALDH1A2, ADH7, HMOX2, ALDH5A1, CYP2E1

Caption: Alcohol metabolism and putative mechanism of alcoholic lung injury. The canonical pathway for ethanol metabolism is shown in the green.
Paper: Alcoholic Lung Injury: Metabolic, Biochemical and Immunological Aspects. Lata Kaphalia, et al. Toxicol Lett. ;222(2):10.1016/j.toxlet.2013.07.016. PMC3806189, F1
Pathway figure: Alcohol metabolism and putative mechanism of alcoholic lung injury
